# large subunit ribosomal protein L35
KEGG ortholog K17439
Symbol: MRPL35

## Pathways
Ribosome (map03010)

## Functional classification
KEGG Orthology (KO) > Brite Hierarchies > Protein families: genetic information processing > Ribosome
Ribosome > Ribosomal proteins > Mitochondria/ Chloroplast > Large subunit
Ribosomal proteins [br01610.html] > Ribosomal proteins in prokaryotes and eukaryotes

## Genes in model organisms
Drosophila melanogaster (fruit fly): a5
Saccharomyces cerevisiae (budding yeast): MRPL35
Schizosaccharomyces pombe (fission yeast): mrpl35

## Cross-references
GO: 0005762

## References
Kitakawa M et al. Identification and characterization of the genes for mitochondrial ribosomal proteins of Saccharomyces cerevisiae. Eur J Biochem 245:449-56 (1997) PMID:9151978
